A KEGG ortholog group

The ortholog described above: deoxyribonuclease V
KEGG ortholog K05982
Symbol: nfi
EC: 3.1.21.7

Genes in model organisms:
  Escherichia coli K-12 MG1655: nfi
  Bacillus subtilis subsp. subtilis 168: ywqL
